Automatic matches of the figure's words to Homo sapiens gene names (unchecked): SIRT6, IGFBP2, TF, IGF1R
Automatic matches of the figure's words to Mus musculus gene names (unchecked): ac, Sirt6, Igfbp2, Apk

Caption: Model: SIRT6 levels regulate resistance or sensitivity to MAPKi. (Top) Under baseline conditions, SIRT6 deacetylates H3K56ac at the IGFBP2 locus to maintain low expression levels and low IGF-1R/AKT pathway signaling, impairing cell survival in the presence of MAPKi. (Middle) In the context of SIRT6 haploinsufficiency, IGFBP2 expression is enhanced via increased chromatin accessibility and H3K56 acetylation at the IGFBP2 locus. Activation of the IGF-1 receptor (IGF-1R) and downstream AKT signaling allows melanoma cells to persist in the presence of MAPKi. (Bottom) SIRT6 depletion triggers significant chromatin reorganization reflected by increased open chromatin and H3K56ac at these sites, coupled to DNA damage accumulation. This potential for genomic instability increases the sensitivity to MAPKi
Paper: SIRT6 haploinsufficiency induces BRAFV600E melanoma cell resistance to MAPK inhibitors via IGF signalling. Thomas Strub, et al. Nat Commun. 2018;9:3440. PMC6109055, F6
Pathway figure: Model: SIRT6 levels regulate resistance or sensitivity to MAPKi
